MNXR197882: 1D-1-guanidino-3-amino-1,3-dideoxy-scyllo-inositol transaminase

Reaction: L-alanine + D-1-guanidino-1-deoxy-3-dehydro-scyllo-inositol = pyruvate + 1D-1-guanidino-3-amino-1,3-dideoxy-scyllo-inositol
Mass and charge balanced.
EC numbers: 2.6.1.56 (1D-1-guanidino-3-amino-1,3-dideoxy-scyllo-inositol transaminase)

The same reaction in each source database:
- MetaCyc 2.6.1.56-RXN: pyruvate + D-1-guanidino-3-amino-1,3-dideoxy-scyllo-inositol <=> L-alanine + D-1-guanidino-1-deoxy-3-dehydro-scyllo-inositol
